Possible Homo sapiens genes, matched automatically to the figure's text: IGFBP2, DDR1, CAV1, IGFBP6, IGF2, MTOR

Caption: Schematic representation of the proposed IR signal diversification by ligand-induced crosstalk with molecular partners. (a) In cells and tissues with predominant IR-B expression, IR-B activation by insulin is normally phasic (postprandial) and favors “metabolic” downstream signaling, which may be affected by the IR-B crosstalk with tissue-specific molecular partners (MPs) such as Met, GPER, Cav1/2, DDR1, and GM3. These molecules, in turn, may autonomously activate additional signaling. (b) In cells predominantly expressing IR-A and producing IGF-2, such as fetal or cancer cells, IR-A activation by IGF-2 elicits a steady IR-A interaction with molecular partners (MPs), favoring “nonmetabolic” effects, including mitogenesis and cell migration. In insulin-resistant patients, hyperinsulinemia, and perhaps proinsulin, may elicit similar effects. The line thickness indicates the strength of signaling pathway activation.
Paper: Insulin Receptor Isoforms in Physiology and Disease: An Updated View. Antonino Belfiore, et al. Endocr Rev. 2017 Oct 1;38(5):379-431. PMC5629070, Figure 6
Pathway figure: Schematic representation of the proposed IR signal diversification by ligand-induced crosstalk with molecular partners
